Reaction: FAD + Oleoyl-CoA <-> FADH2 + 2-trans-9-trans-Octadecendienoyl-CoA (SABIO-RK)

Rattus norvegicus: long-chain-acyl-CoA dehydrogenase (EC 1.3.8.8), Acadl (P15650). Source: Purification and characterization of short-chain, medium-chain, and long-chain acyl-CoA dehydrogenases from rat liver mitochondria. Isolation of the holo- and apoenzymes and conversion of the apoenzyme to the holoenzyme (PMID 3968063).
  - Oleoyl-CoA + FAD => FADH2 + 2-trans-9-trans-Octadecendienoyl-CoA; tissue liver; activated by Phenazine methosulfate; pH 8, 32 °C; Km(Oleoyl-CoA) 6.5e-06 M, concentration(Oleoyl-CoA) 0.0001 M, concentration(Phenazine methosulfate) 0.003 M, concentration(FAD) 0.0001 M, concentration(unknown compound) 0.002 to 0.02 mg/ml, kcat 4.2 s^-1, kcat/Km(Oleoyl-CoA) 6.5e+05 M^-1 s^-1